Relations of Homo sapiens CYP26A1 in Comparative Toxicogenomics Database, through Pathway Commons
Pathway Commons computed the links between genes from records about chemicals. Many just mean that two genes share a chemical or a treatment in the cited papers.

CYP26A1 catalyses a step that follows the step catalysed by ALDH1A1 [PMID 12091498, 17460545, 25492813, 27793605]; ALDH1A2 [PMID 10862743, 12091498, 12547725, 16166285, 16368932, 16818722 and 6 more]; ALDH1A3 [PMID 12091498, 16207763, 16836633, 17460545, 17473173, 17526768 and 3 more]; CYP1A1 [PMID 10874126, 12091498, 25492813]; CYP26B1 [PMID 12091498, 17460545, 25492813, 29379198]; CYP2C8 [PMID 10874126, 12091498, 25492813]; CYP2C9 [PMID 10874126, 12091498, 25492813]; CYP3A4 [PMID 10874126, 12091498, 25492813]; HCAR2 [PMID 12091498, 16386710, 17460545, 25492813]; HCAR3 [PMID 12091498, 16386710, 17460545, 25492813]; HMOX1 [PMID 12091498, 17460545, 21660147, 25492813]; PPARG [PMID 12091498, 17460545, 25492813]; PTGDS [PMID 12091498, 16386710, 17460545, 25492813]; PTGS1 [PMID 12091498, 16386710, 17460545, 25492813]; RDH10 [PMID 12091498, 16982809, 17460545, 25492813]; SDR16C5 [PMID 12091498, 17460545, 25492813, 27793605].
CYP26A1 catalyses a step that precedes the step catalysed by CYP1A1 [PMID 10874126, 18059332]; CYP2C8 [PMID 10874126, 18059332]; CYP2C9 [PMID 10874126, 18059332]; CYP3A4 [PMID 10874126, 18059332].
CYP26A1 changes the state of AKR1C3 [PMID 18059332, 32588086]; ALB [PMID 16569428, 16608438, 17184834, 17217919, 18059332]; AMBP [PMID 16461020, 18059332]; ANGPT2 [PMID 17170094, 18059332]; APOA2 [PMID 8668150, 18059332]; APOD [PMID 18059332, 28182653]; APP [PMID 17199430, 18059332, 19476501]; AREG [PMID 17763283, 18059332]; ATG12 [PMID 18059332, 28978663]; ATG5 [PMID 18059332, 28978663]; BAX [PMID 16242776, 18059332]; BID [PMID 18059332, 18098270]; BTG2 [PMID 16782888, 18059332]; CAMK2G [PMID 17431504, 18059332]; CASP3 [PMID 15703382, 16135400, 16242776, 16291826, 16568081, 16826196 and 8 more]; CASP7 [PMID 16166294, 18059332]; CASP8 [PMID 16135400, 16242776, 18059332, 18098270]; CASP9 [PMID 16166294, 16826196, 17387344, 17701358, 18059332]; CCNA2 [PMID 12012012, 18059332]; CCNE1 [PMID 16765349, 16766008, 18059332]; CCNH [PMID 16935935, 18059332]; CD1D [PMID 17392484, 18059332]; CDK2 [PMID 12012012, 16765349, 16766008, 18059332]; CEBPA [PMID 16226872, 16325577, 16608438, 18059332]; CEBPB [PMID 16352814, 17656649, 18059332, 19690170].
CYP26A1 changes the state of CEBPE [PMID 17431504, 18059332]; CRABP2 [PMID 15958702, 16919229, 16979656, 17387344, 18059332]; CREBBP [PMID 16417649, 16757381, 17307735, 18059332]; CRIPTO [PMID 16954206, 18059332]; CRIPTO3 [PMID 16954206, 18059332]; CXCL12 [PMID 17656649, 18059332]; CXCL16 [PMID 16142401, 18059332]; CXCL8 [PMID 17235257, 17763283, 18059332]; CYP26B1 [PMID 18059332, 21906690]; CYP26C1 [PMID 18059332, 21906690]; CYP7A1 [PMID 18059332, 30709899]; DAXX [PMID 18059332, 19690170]; DFFA [PMID 17701358, 17960384, 18059332]; DPYSL2 [PMID 17229153, 18059332]; DRD2 [PMID 18059332, 26655721]; FOLR2 [PMID 16740727, 18059332]; FOS [PMID 18059332, 30709899]; GDNF [PMID 16849523, 18059332]; H3-4 [PMID 15959780, 18059332]; H4C1 [PMID 17079450, 18059332]; H4C11 [PMID 17079450, 18059332]; H4C12 [PMID 17079450, 18059332]; H4C13 [PMID 17079450, 18059332]; H4C14 [PMID 17079450, 18059332]; H4C15 [PMID 17079450, 18059332].
CYP26A1 changes the state of H4C16 [PMID 17079450, 18059332]; H4C2 [PMID 17079450, 18059332]; H4C3 [PMID 17079450, 18059332]; H4C4 [PMID 17079450, 18059332]; H4C5 [PMID 17079450, 18059332]; H4C6 [PMID 17079450, 18059332]; H4C8 [PMID 17079450, 18059332]; H4C9 [PMID 17079450, 18059332]; HAS2 [PMID 17307735, 18059332]; HGF [PMID 11223164, 17170094, 18059332]; HNF4A [PMID 18059332, 30709899]; IFNG [PMID 11970994, 16872382, 18059332]; IGF2 [PMID 16680587, 18059332]; IGF2R [PMID 16680587, 18059332]; IL10 [PMID 16872382, 17209053, 18059332]; IL12A [PMID 17118196, 18059332]; IL12B [PMID 17118196, 18059332]; IL1B [PMID 18059332, 26892147]; IL2 [PMID 12421932, 18059332]; IL4 [PMID 16872382, 18059332]; IL6 [PMID 17763283, 18059332]; INS [PMID 16473924, 18059332]; IRF1 [PMID 16530516, 18059332]; ITGAV [PMID 11369141, 11718225, 18059332]; ITGB1 [PMID 11369141, 11718225, 18059332].
CYP26A1 changes the state of JUN [PMID 18059332, 30709899]; LCN1 [PMID 16461020, 18059332]; LCN2 [PMID 16671099, 18059332]; MAPT [PMID 16417947, 18059332, 26655721]; MED1 [PMID 17307735, 18059332]; MIR223 [PMID 16325577, 18059332]; MMP2 [PMID 18059332, 21274875, 24374174]; NCOA1 [PMID 15578590, 18059332]; NCOA2 [PMID 15578590, 18059332]; NCOA3 [PMID 15578590, 16456540, 17307735, 18059332]; NFIA [PMID 16325577, 18059332]; NOS2 [PMID 17306764, 18059332]; NPHS1 [PMID 12660332, 18059332]; NPM1 [PMID 17318229, 18059332]; NR1I3 [PMID 18059332, 31312845]; NR4A1 [PMID 14592536, 18059332]; NR6A1 [PMID 16954206, 18059332]; OBP2A [PMID 16461020, 18059332]; PARP1 [PMID 14519626, 16168621, 16826196, 17387344, 18059332, 21626648 and 1 more]; PAX3 [PMID 17229153, 18059332]; PCNA [PMID 16055921, 18059332]; PDK4 [PMID 16757381, 18059332]; PML [PMID 12130515, 16935935, 18059332, 28130038]; POU2F1 [PMID 16352814, 18059332]; PPARG [PMID 14506281, 18059332].
CYP26A1 changes the state of PPP2CA [PMID 16206244, 18059332]; PRAME [PMID 16179254, 18059332]; PRMT1 [PMID 16782888, 18059332]; PTGDS [PMID 16461020, 18059332, 22043816]; PTK2 [PMID 11369141, 12431242, 14519626, 15688020, 16168621, 16196285 and 20 more]; RARA [PMID 1318502, 12130515, 14592536, 15171703, 15578590, 16055921 and 14 more]; RARB [PMID 15958702, 15959780, 16740727, 17079450, 17387344, 18059332 and 1 more]; RARG [PMID 1318502, 9144408, 12091498, 12504905, 15615532, 16417947 and 11 more]; RB1 [PMID 16226872, 18059332]; RBL2 [PMID 16206244, 18059332]; RBP1 [PMID 17079450, 18059332]; RBP4 [PMID 16461020, 18059332]; RORB [PMID 18059332, 31195007]; RXRA [PMID 12091498, 14592536, 15171703, 16757381, 16946489, 17306764 and 9 more]; RXRB [PMID 15958702, 18059332, 23843199]; RXRG [PMID 18059332, 23843199]; SAT1 [PMID 14506281, 18059332]; SCN2A [PMID 18059332, 26655721]; SIN3A [PMID 16782888, 18059332]; SLCO1A2 [PMID 18059332, 22474172]; SNAP25 [PMID 18059332, 26655721]; SP1 [PMID 16740727, 16757381, 17307735, 18059332]; SPI1 [PMID 16352814, 18059332]; SPTAN1 [PMID 16826196, 18059332]; TFAP2A [PMID 17229153, 17318229, 18059332].
CYP26A1 changes the state of TGFA [PMID 16473924, 18059332]; TGFB1 [PMID 17098229, 18059332]; TGFB2 [PMID 15970678, 16473924, 18059332]; THRB [PMID 18059332, 31566444]; TP53 [PMID 15674351, 18059332]; TUBB3 [PMID 18059332, 26655721]; VDR [PMID 18059332, 22474172]; VEGFA [PMID 16096774, 16116481, 17170094, 18059332, 19910455]; XAF1 [PMID 16530516, 18059332]; ZMYND8 [PMID 18059332, 26655721].
CYP26A1 controls consumption of all-trans-4-hydroxyretinoic acid [PMID 25492813]; all-trans-4-oxoretinoic acid [PMID 12091498, 25492813]; all-trans-retinoic acid [PMID 9716180, 10823918, 11181079, 12091498, 12711469, 14532297 and 12 more].
CYP26A1 controls expression of BCL2L1 [PMID 15703382]; CDKN1A [PMID 15703382]; RARA [PMID 15703382].
CYP26A1 controls production of all-trans-4-hydroxyretinoic acid [PMID 9716180, 10823918, 11181079, 12091498, 12711469, 14532297 and 4 more]; all-trans-4-oxoretinoic acid [PMID 12091498, 17460545, 25492813]; all-trans-retinoic acid [PMID 18059332].
CYP26A1 has its expression controlled by CXCL8 [PMID 17218384]; NOG [PMID 27188386]; NR1I2 [PMID 21127053]; RARA [PMID 16194896, 17244623]; RXRA [PMID 17244623]; SUMO1 [PMID 24819975]; TNF [PMID 30547786].
CYP26A1 has its state changed by ALDH1A1 [PMID 21906690, 27793605]; ALDH1A2 [PMID 10862743, 12547725, 16166285, 16368932, 16818722, 16982809 and 4 more]; ALDH1A3 [PMID 16207763, 16836633, 17473173, 17526768, 18831967, 21138835 and 1 more]; CYP26B1 [PMID 21906690, 29379198]; HCAR2 [PMID 16386710, 21906690]; HCAR3 [PMID 16386710, 21906690]; HMOX1 [PMID 21660147, 21906690]; PPARG [PMID 21906690]; PTGDS [PMID 16386710, 21906690]; PTGS1 [PMID 16386710, 21906690]; RDH10 [PMID 16982809, 21906690]; SDR16C5 [PMID 21906690, 27793605].
CYP26A1 is affected by 17beta-estradiol [PMID 17404688, 20660070]; 17beta-hydroxy-5alpha-androstan-3-one [PMID 17526768]; 2,2',4,4'-Tetrabromodiphenyl ether [PMID 31173147]; 3,3',5,5'-tetrabromobisphenol A [PMID 33476716]; 4-\{[(5,5,8,8-tetramethyl-5,6,7,8-tetrahydronaphthalen-2-yl)carbonyl]amino\}benzoic acid [PMID 10953040, 32553615]; 4-hydroxyphenyl retinamide [PMID 15291358, 28973697]; 5-aza-2'-deoxycytidine [PMID 23300844]; 9-cis-retinoic acid [PMID 16194896, 16688765, 28689802, 36805303]; Arsenic [PMID 18288313]; CD437 [PMID 10953040]; N(alpha)-methyl-L-tryptophan [PMID 31054353]; N,N-diethyl-m-toluamide [PMID 27091632]; N-benzyloxycarbonyl-L-leucyl-L-leucyl-L-leucinal [PMID 31806706]; Nicotine [PMID 21371177]; Resveratrol [PMID 23557933]; Ro 41-5253 [PMID 10953040]; aflatoxin B1 [PMID 21641981, 33354967]; aldehyde [PMID 25014914]; aldrin [PMID 15589975]; all-trans-4-hydroxyretinoic acid [PMID 25492813]; all-trans-4-oxoretinoic acid [PMID 25492813]; all-trans-retinal [PMID 17526768]; all-trans-retinoic acid [PMID 10953040, 12870655, 15291358, 15688020, 15977162, 16012519 and 40 more]; all-trans-retinol [PMID 16194896, 16230703, 17244623, 22542753, 30944279]; amiodarone [PMID 19774075].
CYP26A1 is affected by arotinoid acid [PMID 15589975]; belinostat [PMID 26272509]; benzo[a]pyrene [PMID 27901495]; beta-carotene [PMID 16186334, 22542753]; bexarotene [PMID 17178900]; bis(2-ethylhexyl) phthalate [PMID 31163220]; bisphenol A [PMID 31288075, 32145629, 33476716]; bisphenol F [PMID 33476716]; butanal [PMID 26079696]; calcitriol [PMID 27107558]; carbamazepine [PMID 25979313]; cisplatin [PMID 23300844]; cyclosporin A [PMID 33631201]; dieldrin [PMID 15589975]; diethylstilbestrol [PMID 28960386, 32088792]; dolutegravir [PMID 34515794]; dorsomorphin [PMID 27188386]; endosulfan [PMID 15589975, 26615145, 29391264]; endrin [PMID 15589975]; entinostat [PMID 26272509, 27188386]; fipronil [PMID 27091632]; fonofos [PMID 22847954]; hexadecanoic acid [PMID 30547786]; iron dichloride [PMID 35984750]; isotretinoin [PMID 16194896, 17486130, 18769122].
CYP26A1 is affected by ketoconazole [PMID 12091498, 14532297, 15703382, 18059332, 21906690, 25492813]; liarozole [PMID 15597402, 16279770, 21428449, 21838328]; lithocholic acid [PMID 18059332]; methylmercury chloride [PMID 23179753, 26272509, 28001369]; oleic acid [PMID 30547786]; paracetamol [PMID 21420995]; parathion [PMID 22847954]; pentanal [PMID 26079696]; phenylmercury acetate [PMID 27188386]; poly(amido amine) [PMID 27193728]; progesterone [PMID 17404688, 20660070]; propanal [PMID 26079696]; rifampicin [PMID 21127053]; silicon dioxide [PMID 25895662]; sodium arsenite [PMID 28595984, 34032870]; talarozole [PMID 25492813, 35650141]; tamoxifen [PMID 14699072, 20937368]; terbufos [PMID 22847954]; trichostatin A [PMID 24935251]; valproic acid [PMID 19136453, 20546886, 23179753, 24383497, 24935251, 25979313 and 8 more]; vorinostat [PMID 27188386].